Pathway: (R)-pantothenate biosynthesis
Organism: Corynebacterium diphtheriae (strain ATCC 700971 / NCTC 13129 / Biotype gravis)

Class: Cofactor biosynthesis

Sub-pathway: (R)-pantoate from 3-methyl-2-oxobutanoate
Step 1 of 2: 3-methyl-2-oxobutanoate hydroxymethyltransferase, gene panB (DIP2358), UniProt Q6NEB7, EC 2.1.2.11
  (6R)-5,10-methylene-5,6,7,8-tetrahydrofolate + 3-methyl-2-oxobutanoate + H2O = 2-dehydropantoate + (6S)-5,6,7,8-tetrahydrofolate [RHEA:11824]
  Cofactors: Mg(2+)
  Location: Cytoplasm
  Function: Catalyzes the reversible reaction in which hydroxymethyl group from 5,10-methylenetetrahydrofolate is transferred onto alpha-ketoisovalerate to form ketopantoate.
  Evidence for the pathway: by sequence model

Sub-pathway: (R)-pantothenate from (R)-pantoate and beta-alanine
Step 1 of 1: Pantothenate synthetase, gene panC (DIP2357), UniProt Q6NEB8, EC 6.3.2.1
  (R)-pantoate + beta-alanine + ATP = (R)-pantothenate + AMP + diphosphate + H(+) [RHEA:10912]
  Location: Cytoplasm
  Function: Catalyzes the condensation of pantoate with beta-alanine in an ATP-dependent reaction via a pantoyl-adenylate intermediate.
  Evidence for the pathway: by sequence model
